# chiX

Organism: Escherichia coli K-12 MG1655
Source: RegulonDB 14.5
Location: 507204-507287, forward strand
Promoter sequences: the transcription start is the capital letter

Genes in order:
1. chiX (b4585): small regulatory RNA ChiX

Transcription units:
- chiX, from promoter chiXp (sigma70), start 0 from chiX, sequence aaaagagtcatcttgcctaagagtattggcaggatggtgagattgagcgacaatcgagttAcaccgtcgcttaaagtgacg; ends at a mapped terminator. Strong evidence, PMID 14602901, 31540875.
